Pathway figure: Hexosamine Biosynthetic Pathway as a Therapeutic Target after Cartilage Trauma: Modification of Chondrocyte Survival and Metabolism by Glucosamine Derivatives and PUGNAc in an Ex Vivo Model
Paper: The Hexosamine Biosynthetic Pathway as a Therapeutic Target after Cartilage Trauma: Modification of Chondrocyte Survival and Metabolism by Glucosamine Derivatives and PUGNAc in an Ex Vivo Model. Jana Riegger, et al. Int J Mol Sci. 2021 Jul;22(14):7247. PMC8305151, F1

Caption: Schematic illustration of the hexosamine biosynthetic pathway (HBP), its role in glycosaminoglycan synthesis and potential therapeutic targeting. In the present study, the HBP is targeted in different ways: (1) glucosamine derivatives (N-acetylglucosamine (GlcNAc) or glucosamine sulfate (GS)) were added at different concentrations to enhance the bioavailability of the substrate for uridine diphosphate GlcNAc (UDP-GlcNAc) generation; (2) the rate-limiting enzyme, glutamine fructose-6-phosphate amidotransferase (GFAT1), was inhibited by means of Azaserine, while hydrolysis of O-GlcNAc residues (de-glycosylation) was suppressed using PUGNAc, a specific inhibitor of OGA. GalNAc = N-Acetylgalactosamine, OGA = N-acetylglucosaminidase, OGT = O-GlcNAc transferase, PUGNAc = O-(2-acetamido-2deoxy-D-glucopyranosylidene)amino-N-phenylcarbamate.
